Protein: Irf8 (interferon regulatory factor 8)
Species: Mus musculus
Database: PhosphoSitePlus regulatory sites
Protein type: DNA-binding; Transcription factor
UniProt: P23611

Modified sites with a known effect (3):
- Y107 phosphorylation: QLDISEPyKVYRIVP | domain IRF | function: molecular association, regulation | process: transcription, induced | protein binding: IRF8 (induced); PU.1 (induced); IRF2 (induced) | PMID 17200120
- Y211 phosphorylation: QMVISFYyGGKLVGQ | domain IRF-3 | function: molecular association, regulation | process: transcription, induced | protein binding: PU.1 (induced); STAT1 (induced) | note: as a part of IRF8-PU.1-STAT1 complex binding to LILRE (LPS and IL1 responsive element) regulates IL1B gene expression;  Y211F mutant is  a dominant-negative inhibitor of LPS-induced IL1B reporter gene | PMID 17386941
- K310 sumoylation: VCKGRPNkLERDEVV | domain IRF-3 | function: molecular association, regulation | process: cell differentiation, induced; transcription, inhibited | other binding: DNA (disrupted) | note: osteoclastogenesis | PMID 22942423; 27137933; 32049023
